A compound

Properties:
- Formula: C6H10O4
- Exact mass: 146.0579
- Mol weight: 146.14

Reactions:
- (R)-Pantoate + NAD+ <=> this compound + NADH + H+ (R02471, EC 1.1.1.106)
- this compound + NAD+ + H2O <=> (R)-3,3-Dimethylmalate + NADH + H+ (R03198, EC 1.2.1.33)

Pathways:
- Pantothenate and CoA biosynthesis (map00770)

Classification:
- Lipids > FA  Fatty acyls > FA01 Fatty Acids and Conjugates > FA0105 Hydroxy fatty acids

Name of this compound: (R)-4-Dehydropantoate
KEGG compound C01053
Also called: (R)-4-Dehydropantoic acid

Cross-references:
- PubChem: 4294
- LIPIDMAPS: LMFA01050458
- NIKKAJI: J2.731.114H
